MNXR151779: reaction in the MetaNetX namespace

Reaction: 4 Ferricytochrome c + 2 H2O = 4 Ferricytochrome c + O2
Not balanced or not checked.
Compounds:
- Ferricytochrome c (MNXM1108007; sabiorkM:1937), C42H52FeN8O6S2, charge 1, SMILES CN=C(O)C(N)CSC(C)C1=C(C)/C2=C/C3=C(C(C)SCC(N)C(=O)[N-]C)C(C)=C(/C=C4NC(=C\C5=N/C(=C\C1=N2)C(C)=C5CCC(=O)O)/C(CCC(=O)[O-])=C\4C)N3.[Fe+3]
- H2O (WATER; mnx:WATER), H2O, charge 0, SMILES [H]O[H]
- Ferricytochrome c (MNXM731954; biggM:ficytC), C42H52FeN8O6S2, charge 1, SMILES CNC(=O)C(N)CSC(C)C1=C2/C=C3\N=C(/C=C4[N-]C(=C\C5=N/C(=C\C(=C1C)[N-]2)C(C)=C5CCC(=O)O)\C(CCC(=O)O)=C\4C)C(C(C)SCC(N)C(=O)NC)=C3C.[Fe+3]
- O2 (MNXM735438; chebi:15379), O2, charge 0, SMILES O=O
EC numbers: 1.9.3.1 (Transferred entry: 7.1.1.9)

The same reaction in each source database:
- SABIO-RK 563: O2 + 4 Ferrocytochrome c = 2 H2O + 4 Ferricytochrome c
